Matrix metalloproteinases in rheumatoid arthritis and osteoarthritis: a state of the art review
Matrix metalloproteinases in rheumatoid arthritis and osteoarthritis: a state of the art review. Łukasz Pulik, et al. Reumatologia. 2023;61(3):191-201. PMC10373173, F1

Pathways of potential therapeutic targets. Overexpression of the transcription factors: BRD4, FOXM1, and IRF-8 was observed in IL-1β induced chondrocytes. In studies of BRD4 and FOXM1, it has been suggested that the effect of IL-1β is regulated via the NF-kB signaling pathway, contrary to IRF-8. Matrix metalloproteinases genes are transcribed, translated and in the cytoplasm, pro-MMPs are synthesized. Then they are released into the ECM, converted into MMPs, and either participate in collagen degradation or are inhibited by TIMPs.NF-κB – nuclear factor κ-light-chain-enhancer of activated B cells, P – phosphate, p65 – transcription factor p65.
